Reaction catalysed:
- indoxyl + UDP-alpha-D-glucose = indican + UDP + H(+)
Rhea reactions: indoxyl + UDP-alpha-D-glucose = indican + UDP + H(+) (RHEA:12004)

This is EC 2.4.1.220, indoxyl-UDPG glucosyltransferase.
Other names: indoxyl-UDPG-glucosyltransferase
Class: Transferases (EC 2.-.-.-) > Glycosyltransferases (EC 2.4.-.-) > Hexosyltransferases (EC 2.4.1.-)
Comments:
- Also acts to a limited extent on 4-, 5-, 6- and 7-hydroxyindole.
- After enzymic or chemical hydrolysis, indican forms indoxyl, which, in turn, is converted in the presence of oxygen to the dye indigo.
